A lipid-related gene of Rattus norvegicus (LIPID MAPS Proteome Database).

EC Number: 1.14.16.5
Catalytic Activity: 1-alkyl-sn-glycerol + tetrahydrobiopterin + O(2) = 1-O-alkyl-sn-glycerol + dihydrobiopterin + H(2)O.
Cofactor: Name=Fe cation; Xref=ChEBI:CHEBI:24875; Evidence= ;
Function: Glyceryl-ether monooxygenase that cleaves the O-alkyl bond of ether lipids. Ether lipids are essential components of brain membranes (By similarity)
Similarity: Belongs to the sterol desaturase family. TMEM195 subfamily
Subcellular Location: Endoplasmic reticulum membrane {ECO:0000250}; Multi-pass membrane protein .
GO function: glyceryl-ether monooxygenase activity (ISS); iron ion binding (ISS)
GO process: ether lipid metabolic process (ISS); fatty acid biosynthetic process (IEA); membrane lipid metabolic process (ISS)
GO component: endoplasmic reticulum (ISS); integral component of membrane (IEA)
Domains: Fatty_acid_hydroxylase

The entry described above is Agmo, alkylglycerol monooxygenase (Rattus norvegicus).